EC 1.10.3.9: photosystem II (BRENDA)
Reaction: 2 H2O + 2 plastoquinone + 4 hnu = O2 + 2 plastoquinol
Class: Oxidoreductases > Acting on diphenols and related substances as donors > With oxygen as acceptor
Synonyms: oxygen-evolving photosystem II, Photosystem II, photosystem II lipoprotein Psb27, photosystem II protein D1 1, photosystem II protein D1 2, PS II, PsbA1, PsbA2, PSII, water:plastoquinone oxido-reductase, water:plastoquinone oxidoreductase
MetaCyc pathways: photosynthesis light reactions; protective electron sinks in the thylakoid membrane (PSII to PTOX)

Hienerwadel, R.; Boussac, A.; Breton, J.; Berthomieu, C. Fourier transform infrared difference study of tyrosineD oxidation and plastoquinone QA reduction in photosystem II (1996), Biochemistry, 35, 15447-15460.
Organisms: Spinacia oleracea
Substrates and products: H2O + plastoquinone + hv -> O2 + plastoquinol
Localisation: membrane
Names used: PS II

Ahrling, K.A.; Peterson, S. Light-adaptation of photosystem II is mediated by the plastoquinone pool (2003), Biochemistry, 42, 7655-7662.
Organisms: Spinacia oleracea
Natural substrates and products: H2O + plastoquinone + hv -> O2 + plastoquinol
Substrates and products: H2O + duroquinone + hv -> O2 + duroquinol; H2O + phenyl-p-benzoquinone + hv -> O2 + phenyl-p-benzoquinol
Cofactors: heme
Localisation: thylakoid membrane
Names used: PSII

Ohad, I.; Dal Bosco, C.; Herrmann, R.G.; Meurer, J. Photosystem II proteins PsbL and PsbJ regulate electron flow to the plastoquinone pool (2004), Biochemistry, 43, 2297-2308.
Organisms: Nicotiana tabacum
Natural substrates and products: H2O + plastoquinone + hv -> O2 + plastoquinol
Substrates and products: H2O + 2,6-dichloro-p-benzoquinone + hv -> O2 + 2,6-dichloro-p-benzoquinol; PS II proteins PsbL and PsbJ regulate electron flow to the plastoquinone pool
Function: malfunction (PSII is highly sensitive to photoinhibiton in the psbL deletion mutant. The electron flow to plastoquinone in PSII is impaired in the psbJ deletion mutant)
Localisation: thylakoid membrane
Source tissue: leaf
Thermal stability: PSII is inactivated by freezing
Names used: PSII

Sedoud, A.; Kastner, L.; Cox, N.; El-Alaoui, S.; Kirilovsky, D.; Rutherford, A.W. Effects of formate binding on the quinone-iron electron acceptor complex of photosystem II (2011), Biochim. Biophys. Acta, 1807, 216-226.
Organisms: Thermosynechococcus vestitus
Substrates and products: H2O + plastoquinone + hv -> O2 + plastoquinol; photosystem II has two bound plastoquinones, QA and QB, which act as sequential electron acceptors. QA is tightly bound and acts as a one electron carrier while QB undergoes two sequential one-electron reduction steps
Cofactors: heme
Metals and ions: Fe2+ (a high spin non-heme iron (Fe2+) is located between the two bound quinones QA and QB)
Inhibitors (-): formate
Names used: PSII

Mueh, F.; Gloeckner, C.; Hellmich, J.; Zouni, A. Light-induced quinone reduction in photosystem II (2011), Biochim. Biophys. Acta, 1817, 44-65.
Organisms: Thermosynechococcus vestitus
Substrates and products: H2O + plastoquinone + hv -> O2 + plastoquinol (photosystem II catalyzes the light-induced transfer of electrons from water to plastoquinone accompanied by the net transport of protons from the cytoplasm (stroma) to the lumen, the production of molecular oxygen and the release of plastoquinol into the membrane phase)
Metals and ions: Ca2+ (the enzyme possesses a Mn4Ca cluster, PSII can be inactivated through the depletion of Ca2+ or through loss of the Mn4Ca cluster); Fe2+ (the enzyme contains non-heme iron); Mn2+ (the enzyme possesses a Mn4Ca cluster, PSII can be inactivated through loss of the Mn4Ca cluster)
Localisation: thylakoid membrane
Subunits: dimer
Names used: PSII; water:plastoquinone oxidoreductase

Knaff, D.; Malkin, R.; Myron, J.; Stoller, M. The role of plastoquinone and beta-carotene in the primary reaction of plant photosystem II (1977), Biochim. Biophys. Acta, 459, 402-411.
Organisms: Spinacia oleracea
Substrates and products: H2O + plastoquinone + hv -> O2 + plastoquinol; plastoquinone functions as the primary electron acceptor of photosystem II and beta-carotene does not play a direct role in the primary photochemistry but is required for the C-550 absorbance change
Cofactors: heme
Localisation: chloroplast
Names used: PSII

Morosinotto, T.; Bassi, R.; Frigerio, S.; Finazzi, G.; Morris, E.; Barber, J. Biochemical and structural analyses of a higher plant photosystem II supercomplex of a photosystem I-less mutant of barley. Consequences of a chronic over-reduction of the plastoquinone pool (2006), FEBS J., 273, 4616-4630.
Organisms: Hordeum vulgare
Protein: wild type and mutant viridis zb63 lacking photosystem I but with normal photosystem II activity
Substrates and products: H2O + plastoquinone + hv -> O2 + plastoquinol
Function: physiological function (there are two distinct signalling pathways activated by excess light absorbed by photosystem II: one, dependent on the redox state of the electron transport chain, is involved in the regulation of antenna size, and the second, more directly linked to the level of photoinhibitory stress perceived by the cell, participates in regulating carotenoid biosynthesis)
Localisation: thylakoid
Subunits: multimer (photosystem II consists of a dimeric photosystem II reaction centre core surrounded by monomeric Lhcb4 (chlorophyll protein 29), Lhcb5 (chlorophyll protein 26) and trimeric light-harvesting complex II antenna proteins)
Names used: PSII

Heredia, P.; De Las Rivas, J. Fluorescence induction of Photosystem II membranes shows the steps till reduction and protonation of the quinone pool (2003), J. Plant Physiol., 160, 1499-1506.
Organisms: Spinacia oleracea
Substrates and products: H2O + 1,4-benzoquinone + hv -> O2 + 1,4-benzoquinol; H2O + 2,6-dichloro-4-benzoquinone + hv -> O2 + 2,6-dichloro-4-benzoquinol; H2O + plastoquinone + hv -> O2 + plastoquinol
Localisation: thylakoid membrane
Source tissue: leaf
Names used: PSII

Guskov, A.; Kern, J.; Gabdulkhakov, A.; Broser, M.; Zouni, A.; Saenger, W. Cyanobacterial photosystem II at 2.9-A resolution and the role of quinones, lipids, channels and chloride (2009), Nat. Struct. Mol. Biol., 16, 334-342.
Organisms: Thermosynechococcus vestitus
Protein: psbA1 (P0A444), psbD1 (Q8CM25) (psbA1 (P0A444): photosystem II protein D1; psbD1 (Q8CM25): photosystem II protein D2)
Substrates and products: H2O + plastoquinone + hv -> O2 + plastoquinol; photosystem II is a large homdimeric protein-cofactor complex consisting of 20 protein subunits, 35 chlorophyll a molecules and 12 carotenoid molecules, 25 integral lipids and 1 chloride ion per monomer
Metals and ions: Ca2+ (photosystem II contains a Mn4Ca cluster); Mn2+ (photosystem II contains a Mn4Ca cluster)
Localisation: thylakoid membrane
Subunits: homodimer (MALDI-TOF mass spectrometry)
Names used: PSII

Gauthier, A.; Joly, D.; Boisvert, S.; Carpentier, R. Period-four modulation of photosystem II primary quinone acceptor (QA) reduction/oxidation kinetics in thylakoid membranes (2010), Photochem. Photobiol., 86, 1064-1070.
Organisms: Spinacia oleracea
Substrates and products: H2O + plastoquinone + hv -> O2 + plastoquinol
Localisation: thylakoid membrane
Names used: PSII

Kern, J.; Renger, G. Photosystem II: structure and mechanism of the water:plastoquinone oxidoreductase (2007), Photosynth. Res., 94, 183-202.
Organisms: Spinacia oleracea
Substrates and products: H2O + plastoquinone + hv -> O2 + plastoquinol
Metals and ions: Ca2+ (PS II contains a redox active Mn4OxCa cluster); Mn2+ (PS II contains a redox active Mn4OxCa cluster)
Localisation: thylakoid membrane
Subunits: dimer (x-ray crystallography)
Names used: PS II; water:plastoquinone oxido-reductase

Kyle, D.J.; Zalik, S. Photosystem II activity, plastoquinone A levels, and fluorescence characterization of a virescens mutant of barley (1982), Plant Physiol., 70, 1026-1031.
Organisms: Hordeum vulgare
Protein: cultivar Gateway
Natural substrates and products: H2O + plastoquinone + hv -> O2 + plastoquinol
Substrates and products: H2O + 2,5-dimethyl-p-benzoquinone + hv -> O2 + 2,5-dimethyl-p-benzoquinol; H2O + 2,6-dichlorophenolindophenol + hv -> O2 + reduced 2,6-dichlorophenolindophenol; H2O + ferricyanide + hv -> O2 + ferrocyanide
Localisation: chloroplast
Names used: PSII

Frankel, L.K.; Sallans, L.; Limbach, P.A.; Bricker, T.M. Identification of oxidized amino acid residues in the vicinity of the Mn(4)CaO(5) cluster of Photosystem II: implications for the identification of oxygen channels within the Photosystem (2012), Biochemistry, 51, 6371-6377.
Organisms: Spinacia oleracea
Natural substrates and products: 2 H2O + 2 plastoquinone + 4 hv -> O2 + 2 plastoquinol
Function: identification of oxidized amino acid residues in the D1, D2 CP47, and CP43 proteins, in the vicinity of the Mn4O5Ca cluster active site of PS II, by mass spectrometry. The residues are modified by reactive oxygen species generated within the PS II complex; physiological function (photosystem II is a light-driven water-plastoquinone oxidoreductase. It produces molecular oxygen as an enzymatic product. Under a variety of stress conditions, reactive oxygen species are produced at or near the active site for oxygen evolution)
Localisation: membrane
Source tissue: leaf
Names used: Photosystem II; PS II

Yadav, D.K.; Kruk, J.; Sinha, R.K.; Pospisil, P. Singlet oxygen scavenging activity of plastoquinol in photosystem II of higher plants: electron paramagnetic resonance spin-trapping study (2010), Biochim. Biophys. Acta, 1797, 1807-1811.
Organisms: Spinacia oleracea
Natural substrates and products: 2 H2O + 2 plastoquinone + 4 hv -> O2 + 2 plastoquinol
Substrates and products: 2 H2O + 2 plastoquinone + 4 hv -> O2 + 2 plastoquinol (illumination of spinach PSII membranes deprived of intrinsic plastoquinone results in 1O2 formation, singlet oxygen scavenging activity of plastoquinol in photosystem II, significantly suppressed by addition of exogenous plastoquinol to plastoquinone-depleted PSII membranes. Presence of exogenous plastoquinols with a different side-chain length causes a similar extent of 1O2 scavenging activity)
Function: plastoquinol exogenously added to plastoquinone-depleted PSII membranes serves as efficient scavenger of 1O2, overview
Localisation: membrane
Source tissue: leaf
pH optimum: 6.5-7 (assay at)
Names used: PSII

Kaminskaya, O.P.; Shuvalov, V.A. Biphasic reduction of cytochrome b559 by plastoquinol in photosystem II membrane fragments: evidence for two types of cytochrome b559/plastoquinone redox equilibria (2013), Biochim. Biophys. Acta, 1827, 471-483.
Organisms: Beta vulgaris
Natural substrates and products: 2 H2O + 2 plastoquinone + 4 hv -> O2 + 2 plastoquinol
Substrates and products: 2 H2O + 2 plastoquinone + 4 hv -> O2 + 2 plastoquinol (2,6-dichloro-1,4-benzoquinone and K3Fe(CN)6 as electron acceptors. Oxidation of free quinols by one-electron carriers proceeds rather slowly); PS II membrane fragments that contain a membrane pool of PQ and are largely devoid of PS I and Cyt b6f complexes are a convenient object to investigate the process of Cyt b559 photoreduction: biphasic reduction of cytochrome b559 by plastoquinol in photosystem II membrane fragments, two types of cytochrome b559/plastoquinone redox equilibria, detailed overview. In samples of PS II membrane fragments with preoxidized Cyt b559 only a fraction of Cyt b559 (about a half of photoreduced Cyt b559) can be rapidly reduced following a short illumination while the other reduced Cyt b559 is accumulated much slower in the dark. Photoreduction of Cyt b559 in the presence of decylplastoquinone
Localisation: membrane
Source tissue: leaf
pH optimum: 6.5-8.3 (assay at)
Temperature optimum: 20 °C (assay at)

Guo, Y.; Wirth, B.; Tan, J. Observation of plastoquinone kinetics in photosystem II from delayed fluorescence measurements (2010), IET Syst. Biol., 4, 90-98.
Organisms: Glycine max, Zea mays
Natural substrates and products: 2 H2O + 2 plastoquinone + 4 hv -> O2 + 2 plastoquinol [Zea mays, Glycine max]
Inhibitors (-): 3-[3,4-dichlorophenyl]-1,1-dimethylurea (stress factor inhibiting photosynthesis) [Glycine max, Zea mays]
KM: plastoquinone kinetic behaviour of reaction centres under dark and light adapted conditions, chlorophyll fluorescence measurements, overview [Zea mays, Glycine max]
Localisation: membrane [Zea mays, Glycine max]
Source tissue: leaf [Zea mays, Glycine max]; seedling [Zea mays, Glycine max]
Names used: PSII [Zea mays, Glycine max]

Hasegawa, K.; Noguchi, T. Molecular interactions of the quinone electron acceptors QA, QB, and QC in photosystem II as studied by the fragment molecular orbital method (2014), Photosynth. Res., 120, 113-123.
Organisms: Thermosynechococcus vestitus
Function: calculations at the molecular orbital-MP2/6-31G level using PSII models deduced from the X-ray structure of the PSII complexes from Thermosynechococcus elongatus, molecular interactions of the quinone electron acceptors QA, QB, and QC in photosystem II by the fragment molecular orbital method, arrangement of electron-transfer cofactors in PSII, modelling, overview
Crystal structure: analysis of the X-ray crystallographic structure of the PSII complexe from Thermosynechococcus elongatus at 2.9 A resolution, PDB entry code 3BZ1
Names used: PSII

Ohad, I.; Raanan, H.; Keren, N.; Tchernov, D.; Kaplan, A. Light-induced changes within photosystem II protects Microcoleus sp. in biological desert sand crusts against excess light (2010), PLoS ONE, 5, e11000.
Organisms: Microcoleus sp.
Natural substrates and products: 2 H2O + 2 plastoquinone + 4 hv -> O2 + 2 plastoquinol
Substrates and products: 2 H2O + 2 plastoquinone + 4 hv -> O2 + 2 plastoquinol; application of electron acceptors from PSII, 2,6-dimethylbenzoquinone and,2,6-dichlorophenolindophenol, to measure PSII activity; products: (not stated)
Inhibitors (-): light-induced oxidative stress leads to photoinactivation of the oxygen-evolving photosystem II. In contrast to model organisms, photosynthesis persists in Microcoleus sp. even at light intensities 2-3times higher than required to saturate oxygen evolution. This is despite an extensive loss (85-90%) of variable fluorescence and thermoluminescence, representing radiative PSII charge recombination that promotes the generation of damaging singlet oxygen. Light induced loss of variable fluorescence is not inhibited by the electron transfer inhibitors 3-(3,4-dichlorophenyl)-1,1-dimethylurea, 2,5-dibromo-3-methyl-6-isopropylbenzoquinone, nor the uncoupler carbonyl cyanide-p-trifluoromethoxyphenylhydrazone, thus indicating that reduction of plastoquinone or O2, or lumen acidification essential for non-photochemical quenching are not involved Microcoleus sp.
Temperature optimum: 25
Names used: oxygen-evolving photosystem II; PSII

Borisova-Mubarakshina, M.M.; Vetoshkina, D.V.; Rudenko, N.N.; Shirshikova, G.N.; Fedorchuk, T.P.; Naydov, I.A.; Ivanov, B.N. The size of the light-harvesting antenna of higher plant photosystem II is regulated by illumination intensity through transcription of antenna protein genes (2014), Biochemistry (Moscow), 79, 520-523 .
Organisms: Arabidopsis thaliana, Arabidopsis thaliana Columbia
Function: physiological function (the extent of reduction of the plastoquinone pool in the photosynthetic electron transport chain increases with an increase in illumination intensity during growth, the effective quantum yield of photosynthesis decreases. During the adaptation the size of the antenna decreases, correlating with a decrease in the amounts of proteins of peripheral pigment-protein complexes due to suppression of gene transcription. The quantum yield of photosynthesis is restored) [Arabidopsis thaliana]

Voloshina, O.V.; Bolychevtseva, Y.V.; Kuzminov, F.I.; Gorbunov, M.Y.; Elanskaya, I.V.; Fadeev, V.V. Photosystem II activity of wild type Synechocystis PCC 6803 and its mutants with different plastoquinone pool redox states (2016), Biochemistry (Moscow), 81, 858-870 .
Organisms: Synechocystis sp. PCC 6803
Function: physiological function (a darkadapted mutant lacking terminal oxidases with naturally reduced plastoquinone is characterized by slower QA-roxidation and O2 evolution rates and lower quantum yield of PSII primary photochemical reactions as compared to the wild type and succinate dehydrogenaselacking mutant, in which the plastoquinone pool remains oxidized in the dark. Light adaptation increases PSII primary photochemical reactions in all tested strains, with the greatest increase in in the mutant. Continuous illumination of mutant cells with low intensity blue light also increases PSII primary photochemical reactions and PSII functional absorption crosssection. This effect is almost absent in the wild type and succinate dehydrogenaselacking mutant)

Chen, J.; Yao, M.; Pagba, C.V.; Zheng, Y.; Fei, L.; Feng, Z.; Barry, B.A. Directly probing redox-linked quinones in photosystem II membrane fragments via UV resonance Raman scattering (2015), Biochim. Biophys. Acta, 1847, 558-564 .
Organisms: Spinacia oleracea
Cofactors: Raman spectroscopy of plastoquinone in PSII membrane shows prominent vibrational signals The signals of cofactors QA and QB can be distinguished. The redox potential difference is about a 86 mV
Source tissue: leaf

Laisk, A.; Eichelmann, H.; Oja, V. Oxidation of plastohydroquinone by photosystem II and by dioxygen in leaves (2015), Biochim. Biophys. Acta, 1847, 565-575 .
Organisms: Helianthus annuus
Substrates and products: O2 + plastoquinol -> H2O + plastoquinone + hv
KM: 0.06 mM for O2 (pH not specified in the publication, temperature not specified in the publication)
kcat: 0.054 s-1 for plastoquinol (at 21% O2, pH not specified in the publication, temperature not specified in the publication)
Source tissue: leaf

Ananyev, G.; Gates, C.; Kaplan, A.; Dismukes, G.C. Photosystem II-cyclic electron flow powers exceptional photoprotection and record growth in the microalga Chlorella ohadii (2017), Biochim. Biophys. Acta, 1858, 873-883 .
Organisms: Chlorella ohadii
Function: physiological function (cells grow increasingly faster at higher light intensities from low to high to extreme by escalating photoprotection via shifting from linear electron flow (PSII-LEF) to cyclic electron flow (PSII-CEF) with concomitant PSII charge separation from plastoquinone reduction (PSII-LEF) to plastoquinol oxidation (PSII-CEF). Low light-grown cells have unusually small antennae, use mainly PSII-LEF and convert 40% of PSII charge separations into O2. High light-grown cells have smaller antenna and lower PSII-LEF. Extreme light-grown cells have no LHCII antenna, minimal PSII-LEF, and a doubling time of 1.3 h)

Jampilek, J.; Kralova, K.; Pesko, M.; Kos, J. Ring-substituted 8-hydroxyquinoline-2-carboxanilides as photosystem II inhibitors (2016), Bioorg. Med. Chem. Lett., 26, 3862-3865 .
Organisms: Spinacia oleracea
Substrates and products: H2O + 2,6-dichlorophenolindophenol + hv -> O2 + reduced 2,6-dichlorophenolindophenol
Inhibitors (-): 3-(3,4-dichlorophenyl)-1,1-dimethylurea; 8-hydroxy-N-(3-methylphenyl)quinoline-2-carboxamide; inhibitory efficiency of ring-substituted 8-hydroxyquinoline-2-carboxanilides depends on the compound lipophilicity, the electronic properties of the substituent R and the position of the substituent R on the benzene ring. Compounds probably bind the section between P680 and plastoquinone QB on the acceptor side of PS II; N-(3-fluorophenyl)-8-hydroxyquinoline-2-carboxamide
IC50: 0.0019 mM for 3-(3,4-dichlorophenyl)-1,1-dimethylurea (pH not specified in the publication, temperature not specified in the publication); 0.0023 mM for N-(3-fluorophenyl)-8-hydroxyquinoline-2-carboxamide (pH not specified in the publication, temperature not specified in the publication); 0.0027 mM for 8-hydroxy-N-(3-methylphenyl)quinoline-2-carboxamide (pH not specified in the publication, temperature not specified in the publication)
Localisation: chloroplast

Kaminskaya, O.P.; Shuvalov, V.A. Towards an understanding of redox heterogeneity of the photosystem II cytochrome b559 in the native membrane (2016), Eur. Biophys. J., 45, 129-138 .
Organisms: Beta vulgaris
Function: physiological function (redox heterogeneity of the native population of Cyt b559 is due to heme-quinone redox interactions. The interacting plastoquinone is caged in the protein interior in the singly protonated state. The model of redox interaction successfully explains the singularity of Cyt b559 among heme proteins, its redox heterogeneity, the atypically high Em value of the high potential form, the large difference in the Em values between the redox forms, and the instability of the heme protein towards mild treatments)
Localisation: membrane
Source tissue: leaf

Cormann, K.U.; Moeller, M.; Nowaczyk, M.M. Critical assessment of protein cross-linking and molecular docking an updated model for the interaction between photosystem II and Psb27 (2016), Front. Plant Sci., 7, 157 .
Organisms: Thermosynechococcus vestitus
Protein: psb27 (Q8DG60)
Localisation: chloroplast (lumen of thylakoid)
Crystal structure: modeling of the binding of lipoprotein Psb27 to the PSII surface in a region that is occupied by subunit PsbV in the mature complex. Psb27 is localized on the PSII surface adjacent to the large lumenal domain of light-harvesting protein CP43. Additional contacts associate Psb27 with light-harvesting protein CP47 and the C-termini of subunits PsbA and PsbB
Cloning: expression in Escherichia coli
Names used: photosystem II lipoprotein Psb27

Van Eerden, F.J.; Melo, M.N.; Frederix, P.W.J.M.; Periole, X.; Marrink, S.J. Exchange pathways of plastoquinone and plastoquinol in the photosystem II complex (2017), Nat. Commun., 8, 15214 .
Organisms: Thermostichus vulcanus
Function: physiological function (molecular dynamics simulations of PSII embedded in the thylakoid membrane. In addition to the two known channels, a third channel for plastoquinone/plastoquinone diffusion is observed between the thylakoid membrane and the plastoquinone binding sites. In a promiscuous diffusion mechanism all three channels function as entry and exit channels. The exchange cavity serves as a plastoquinone reservoir)

Endo, K.; Mizusawa, N.; Shen, J.R.; Yamada, M.; Tomo, T.; Komatsu, H.; Kobayashi, M.; Kobayashi, K.; Wada, H. Site-directed mutagenesis of amino acid residues of D1 protein interacting with phosphatidylglycerol affects the function of plastoquinone QB in photosystem II (2015), Photosynth. Res., 126, 385-397 .
Organisms: Synechocystis sp. PCC 6803
Protein: psbA2 (P16033)
Variants: N234D (mutation of residue that interacts with two of the phosphatidylglycerol molecules of the complex. Mutant exhibits normal growth, but shows decreased photosynthetic activities and slower electron transport from QA to QB than the control strain); S232A (mutation of residue that interacts with two of the phosphatidylglycerol molecules of the complex. Mutant exhibits normal growth, but shows decreased photosynthetic activities and slower electron transport from QA to QB than the control strain); S232A/N234D (mutation of residues that interact with two of the phosphatidylglycerol molecules of the complex. Mutant exhibits normal growth, but shows decreased photosynthetic activities and slower electron transport from QA to QB than the control strain. The levels of extrinsic proteins, PsbV and PsbU, are decreased in PSII monomers, while that of Psb28 is increased. The content of phosphatidylglycerol in PSII is slightly decreased, whereas that of monogalactosyldiacylglycerol is increased)
Names used: photosystem II protein D1 2; PsbA2

Wagner, H.; Jakob, T.; Lavaud, J.; Wilhelm, C. Photosystem II cycle activity and alternative electron transport in the diatom Phaeodactylum tricornutum under dynamic light conditions and nitrogen limitation (2016), Photosynth. Res., 128, 151-161 .
Organisms: Phaeodactylum tricornutum
Function: physiological function (the cyclic electron transport (CET) around photosystem PS II is an alternative electron transport pathway. Under N limitation, the activity of the cyclic electron transport by PSII is increased and linearly correlated with the amount of alternative electron transport rates. Cyclic electron transport by PSII is activated already at the end of the dark period under N-limited conditions and coincides with a significantly increased degree of reduction of the plastoquinone pool. A carbon allocation in favor of carbohydrates occurs during the light period and their degradation during the dark phase)

Zobnina, V.; Lambreva, M.D.; Rea, G.; Campi, G.; Antonacci, A.; Scognamiglio, V.; Giardi, M.T.; Polticelli, F. The plastoquinol-plastoquinone exchange mechanism in photosystem II insight from molecular dynamics simulations (2017), Photosynth. Res., 131, 15-30 .
Organisms: Thermosynechococcus vestitus
Protein: psbA1 (P0A444)
Variants: S264K (mutation in protein D1. Mutant displays a severe and persistent hampering of the QA-QB electron transfer resulting in a delay of the plastoquinone pool reduction rate)
Crystal structure: molecular dynamics simulations of the complete PSII complex embedded in a lipid bilayer. PSII in the presence of plastoquinol shows a distinct dynamic behaviour which causes disruption of the interactions seen in the PSII-plastoquinone complex and leads to release of plastoquinol from the binding pocket. Displacement of plastoquinol closes the second water channel. Residue D1-Ser264 has a pivotal role in modulating the dynamics of the plastoquinone binding pocket and plastoquinol-plastoquinone exchange via its interaction with residue D1-His252
Names used: photosystem II protein D1 1; PsbA1

Kansy, M.; Wilhelm, C.; Goss, R. Influence of thylakoid membrane lipids on the structure and function of the plant photosystem II core complex (2014), Planta, 240, 781-796 .
Organisms: Spinacia oleracea
Inhibitors (-): digalactosyldiacylglycerol (minor influence on the reduction kinetics of plastoquinone QA); monogalactosyldiacylglycerol (minor influence on the reduction kinetics of plastoquinone QA); phosphatidylglycerol (perturbs the intrinsic PSII electron transport, leading to a dissociation of the inner antenna protein CP43 and the 27- and 25-kDa apoproteins of the light-harvesting complex II. Influence is much less than sulfoquinovosyldiacylglycerol); sulfoquinovosyldiacylglycerol (presence of sulfoquinovosyldiacylglycerol perturbs the intrinsic PSII electron transport significantly, leading to a dissociation of the inner antenna protein CP43 and the 27- and 25-kDa apoproteins of the light-harvesting complex II)
Localisation: membrane (presence of monogalactosyldiacylglycerol leads to a dimerization of isolated, monomeric PSII core complexes. Presence of sulfoquinovosyldiacylglycerol and phosphatidylglycerol induce a detachment of CP43 from the PSII core, thereby disturbing the intrinsic PSII electron transport)
Source tissue: leaf

Yadav, D.K.; Prasad, A.; Kruk, J.; Pospisil, P. Evidence for the involvement of loosely bound plastosemiquinones in superoxide anion radical production in photosystem II (2014), PLoS ONE, 9, e115466 .
Organisms: Spinacia oleracea
Substrates and products: the O2 radical anion is formed via the reduction of molecular oxygen by plastosemiquinones formed through one-electron reduction of plastoquinone at the quinone binding site QB and one-electron oxidation of plastoquinol by Cyt b559 at the QC site
Activators (+): 2,4-dinitro-6-sec-butylphenol (binds to plastoquinone binding site QD, enhances the signal in electron paramagnetic resonance spin-trapping spectroscopy using 5-(ethoxycarbonyl)-5-methyl-1-pyrroline N-oxide but inhibits photoreduction of the high-potential form of cytochrome b559)
Inhibitors (-): 3-(3,4-dichlorophenyl)-1,1-dimethylurea (binds to plastoquinone binding site QB, 50% inhibition of signal in electron paramagnetic resonance spin-trapping spectroscopy using 5-(ethoxycarbonyl)-5-methyl-1-pyrroline N-oxide and inhibits photoreduction of the high-potential form of cytochrome b559)
Localisation: membrane

Chis, C.; Druga, B.; Carmel, D.; Chis, I.; Ardelean, A.; Sicora, C. UV-B stress changes the electron flow on photosystem II complex in Synechococcus sp. PCC 7002 (2016), Rom. Biotechnol. Lett., 22, 12142-12146 .
Organisms: Synechococcus sp. PCC 7002
Inhibitors (-): under UV-B stress, none of the D1 isoforms is significantly induced or accumulates. UV-B stress leads to changes in electron flow on the acceptor side of the PSII complex resulting from an increased redox potential gap between QA and plastoquinone pool.

Watanabe, A.; Kim, E.; Burton-Smith, R.N.; Tokutsu, R.; Minagawa, J. Amphipol-assisted purification method for the highly active and stable photosystem II supercomplex of Chlamydomonas reinhardtii (2019), FEBS Lett., 593, 1072-1079 .
Organisms: Chlamydomonas reinhardtii
Protein: psbA (P07753), psbD (P06007) (P07753: photosystem II protein D1, P06007: photosystem II D2 protein)
Natural substrates and products: 2 H2O + 2 plastoquinone + 4 hv -> O2 + 2 plastoquinol (photosystem II splits water and drives electron transfer to plastoquinone via photochemical reactions using light energy)
Substrates and products: 2 H2O + 2 plastoquinone + 4 hv -> O2 + 2 plastoquinol
Function: physiological function (photosystem II splits water and drives electron transfer to plastoquinone via photochemical reactions using light energy)
Organic solvents: amphipol A8-35 improves the stability of the supercomplexes of photosystem II (PSII) and light-harvesting complex II (LHCII) of Chlamydomonas reinhardtii
Purification: amphipol-assisted purification method

Endo, K.; Kobayashi, K.; Wang, H.T.; Chu, H.A.; Shen, J.R.; Wada, H. Site-directed mutagenesis of two amino acid residues in cytochrome b559 alpha subunit that interact with a phosphatidylglycerol molecule (PG772) induces quinone-dependent inhibition of photosystem II activity (2019), Photosynth. Res., 139, 267-279 .
Organisms: Synechocystis sp. PCC 6803
Protein: psbE (P09190) (cytochrome b559 subunit alpha, photosystem II reaction center subunit V)
Variants: S11A mutation in the cytochrome (Cyt) b559 alpha subunit. Photosynthetic activity of intact cells is slightly lower in mutant than that of cells in the control strain. One phosphatidylglycerol molecule per reaction center (presumably PG772), is lost in the photosystem II (PSII) dimer. The site-directed mutagenesis of Thr5 and Ser11 induces quinone-dependent inhibition of PSII activity under high-intensity light conditions and destabilizes the binding of extrinsic proteins to PSII; T5A mutation in the cytochrome (Cyt) b559 alpha subunit. Photosynthetic activity of intact cells is slightly lower in mutant than that of cells in the control strain. One phosphatidylglycerol molecule per reaction center (presumably PG772), is lost in the photosystem II (PSII) dimer. The site-directed mutagenesis of Thr5 and Ser11 induces quinone-dependent inhibition of PSII activity under high-intensity light conditions and destabilizes the binding of extrinsic proteins to PSII
Names used: PSII

Boussac, A.; Selles, J.; Hamon, M.; Sugiura, M. Properties of photosystem II lacking the PsbJ subunit (2021), Photosynth. Res., FEHLT, 0000 .
Organisms: Thermosynechococcus vestitus, Thermosynechococcus vestitus 34-H
Function: malfunction (in the purified photosystem II lacking the PsbJ subunit (DELTAPsbJ-PSII) an active Mn4CaO5 cluster is present in 60-70% of the centers. In these centers, although the forward electron transfer seems not affected, the Em of the secondary quinone acceptor QB/QB(-) couple increases by more than 120 mV , thus disfavoring the electron coming back on primary quinone acceptor QA. The increase of the energy gap between QA/QA(-) and QB/QB(-) could contribute in a protection against the charge recombination between the donor side and QB(-), identified at the origin of photoinhibition under low light, and possibly during the slow photoactivation process) [Thermosynechococcus vestitus]
Subunits: multimer (photosystem II (PSII), the oxygen-evolving enzyme, consists of 17 trans-membrane and 3 extrinsic membrane proteins. Other subunits bind to PSII during assembly, like Psb27, Psb28, and Tsl0063) [Thermosynechococcus vestitus]
Names used: PSII [Thermosynechococcus vestitus]